Pyridoxal 5'-phosphate salvage in Burkholderia mallei (strain NCTC 10247)

Class: Cofactor metabolism

Sub-pathway: pyridoxal 5'-phosphate from pyridoxamine 5'-phosphate
Step 1 of 1: Pyridoxine/pyridoxamine 5'-phosphate oxidase, gene pdxH (BMA10247_0107), UniProt A3MHF0, EC 1.4.3.5
  pyridoxamine 5'-phosphate + O2 + H2O = pyridoxal 5'-phosphate + H2O2 + NH4(+) [RHEA:15817]
  pyridoxine 5'-phosphate + O2 = pyridoxal 5'-phosphate + H2O2 [RHEA:15149]
  Cofactors: FMN
  Function: Catalyzes the oxidation of either pyridoxine 5'-phosphate (PNP) or pyridoxamine 5'-phosphate (PMP) into pyridoxal 5'-phosphate (PLP).
  Evidence for the pathway: by sequence model

Sub-pathway: pyridoxal 5'-phosphate from pyridoxine 5'-phosphate
Step 1 of 1: Pyridoxine/pyridoxamine 5'-phosphate oxidase, gene pdxH (BMA10247_0107), UniProt A3MHF0, EC 1.4.3.5
  pyridoxamine 5'-phosphate + O2 + H2O = pyridoxal 5'-phosphate + H2O2 + NH4(+) [RHEA:15817]
  pyridoxine 5'-phosphate + O2 = pyridoxal 5'-phosphate + H2O2 [RHEA:15149]
  Cofactors: FMN
  Function: Catalyzes the oxidation of either pyridoxine 5'-phosphate (PNP) or pyridoxamine 5'-phosphate (PMP) into pyridoxal 5'-phosphate (PLP).
  Evidence for the pathway: by sequence model
